Organism: Enterobacteriales
Source: RegPrecise 3
Regulator type: Transcription factor
Regulation mode: activator (repressor)
Genomes: Salmonella typhimurium LT2 (11 genes); Yersinia pestis KIM (6 genes); Erwinia carotovora subsp. atroseptica SCRI1043 (5 genes); Photorhabdus luminescens subsp. laumondii TTO1 (5 genes); Klebsiella pneumoniae subsp. pneumoniae MGH 78578 (11 genes); Citrobacter koseri ATCC BAA-895 (13 genes); Serratia proteamaculans 568 (7 genes); Enterobacter sp. 638 (11 genes); Edwardsiella tarda EIB202 (5 genes); Escherichia coli str. K-12 substr. MG1655 (11 genes); Proteus mirabilis HI4320 (6 genes); Erwinia amylovora ATCC 49946 (6 genes)
Most common sites: CTGTCAATAATTGTTGACAG, GTGTAAATTAAAATTTACGG, CTGTAAACATTGTTTTCCAG, CTGTCAATATTTGTTGACAG, GCGTAAAGTAAAATATACAG, ATGTAATGAAAAATTTACAG

Regulated gene orthologs, most conserved first:
- aroF (2-keto-3-deoxy-D-arabino-heptulosonate-7-phosphate synthase (EC 2.5.1.54)): 12 of 12 genomes (STM2670, y0903, ECA3352, plu1262, KPN_02923, CKO_03921, Spro_0879, Ent638_3080, ETAE_2837, b2601, PMI0387, EAM_2621)
- tyrA (Chorismate mutase I (EC 5.4.99.5) / Cyclohexadienyl dehydrogenase (EC 1.3.1.12)(EC 1.3.1.43)): 12 of 12 genomes (STM2669, y0904, ECA3351, plu1263, KPN_02922, CKO_03920, Spro_0880, Ent638_3079, ETAE_2836, b2600, PMI0388, EAM_2620)
- tyrP (Tyrosine-specific transport protein): 11 of 12 genomes (STM1937, y2979, ECA1218, plu3066, KPN_02404, CKO_01040, Spro_3276, Ent638_2489, ETAE_2350, b1907, PMI1738)
- aroP (Aromatic amino acid transport protein AroP): 11 of 12 genomes (STM0150, y0765, ECA3791, KPN_00116, CKO_03262, Spro_4013, Ent638_0658, ETAE_0657, b0112, PMI1596, EAM_0745)
- aroL (Shikimate kinase III (EC 2.7.1.71)): 10 of 12 genomes (STM0388, y0972, plu1245, KPN_00332, CKO_02783, Spro_1018, Ent638_0859, b0388, PMI0371, EAM_0932)
- tyrR (Transcriptional regulator of aromatic amino acid biosynthesis): 9 of 12 genomes (STM1683, plu2580, KPN_01305, CKO_01393, Spro_2617, Ent638_2152, b1323, PMI1369, EAM_1834)
- COG2814 (Predicted tyrosine transporter, COG2814 family): 7 of 12 genomes (y3709, ECA3884, KPN_00010, CKO_03376, Spro_0690, Ent638_0572, ETAE_0574)
- aroM (AroM family protein): 6 of 12 genomes (STM0390, KPN_00334, CKO_02781, Ent638_0861, b0390, EAM_0937)
- mtr (Tryptophan-specific transport protein): 5 of 12 genomes (STM3279, KPN_03569, CKO_04558, Ent638_3598, b3161)
- yaiA (hypothetical protein): 5 of 12 genomes (STM0389, KPN_00333, CKO_02782, Ent638_0860, b0389)
- ompF (outer membrane porin F): 4 of 12 genomes (STM0999, CKO_02137, Ent638_1448, b0929)
- ipdC (Indole-3-pyruvate decarboxylase (EC 4.1.1.74)): 3 of 12 genomes (STM2405, KPN_02740, CKO_00409)
- tpl (Tyrosine phenol-lyase (EC 4.1.99.2)): 1 of 12 genomes (CKO_03467)
- folA (Dihydrofolate reductase (EC 1.5.1.3)): 1 of 12 genomes (b0048)

Regulog: TyrR - Enterobacteriales
Biological process: Aromatic amino acid metabolism
Effector: Tyrosine; Phenylalanine
Regulator family: TyrR
